Caption: Engineering of the biosynthetic pathway for (−)-patchoulol production in E. coli. Heterologous genes appear in blue. Mevalonate (MEV) pathway genes: Acetyl-CoA acetyltransferase (AtoB), HMG-CoA synthase (HMGS), truncated HMG-CoA reductase (tHMGR), mevalonate kinase (MK), phosphomevalonate kinase (PMK), mevalonate diphosphate decarboxylase (PMD), isoprenyl diphosphate isomerase (IDI), and farnesyl diphosphate synthase (ISPA). (−)-Patchoulol pathway: (−)-patchoulol synthase isoform (PTS).
Paper: Whole-Cell Production of Patchouli Oil Sesquiterpenes in Escherichia coli: Metabolic Engineering and Fermentation Optimization in Solid–Liquid Phase Partitioning Cultivation. Francisco Aguilar, et al. ACS Omega. 2020 Dec 22;5(50):32436-32446. PMC7758989, Figure 1
Pathway figure: Engineering of the biosynthetic pathway for (−)-patchoulol production in E
